Category: FGR
Organism: Homo sapiens
Source: HPMR, subclass

Members (5):
1. FGFR1, FGFR2, FGFR3, FGFR4, FGFRL1